Caption: The major biochemical pathway of RAP2-Hippo-YAP in mechanical transduction. The RAP2-Hippo-YAP pathway is the most determined one of biochemical sensor pathway. The overloading pressure would inactivate the RAP2 and then turn off Hippo signaling. Then, the YAP would be dephosphorylated and translocated in to nucleus. VGLL4 demonstrated a competition role with YAP in binding to TEAD1. The exceeding mechanical stress would activate YAP and up-regulated hypertrophic genes, leading to mitochondrial dysfunction in adulthood.
Paper: Mechanotranduction Pathways in the Regulation of Mitochondrial Homeostasis in Cardiomyocytes. Hongyu Liao, et al. Front Cell Dev Biol. 2020;8:625089. PMC7858659, F3
Pathway figure: Major biochemical pathway of RAP2-Hippo-YAP in mechanical transduction
